# ATP:D-ribose 5-phosphotransferase
KEGG reaction R01051

## Equation
ATP + D-Ribose <=> ADP + D-Ribose 5-phosphate

## Compounds
- ATP (C00002, C10H16N5O13P3)
- ADP (C00008, C10H15N5O10P2)
- D-Ribose 5-phosphate (C00117, C5H11O8P)
- D-Ribose (C00121, C5H10O5)

## Substrate-product pairs
- ATP / ADP (RC00002)
- D-Ribose 5-phosphate / D-Ribose (RC00017)

## Pathways
- Pentose phosphate pathway (map00030)
- Metabolic pathways (map01100)

## Enzymes
- ribokinase (EC 2.7.1.15)

## Orthologs
- ribokinase (rbsK, RBKS, K00852): human RBKS; budding yeast RBK1; Arabidopsis AT1G17160; E. coli rbsK

## Cross-references
- RHEA: 13700
